AnsR regulon
Paracoccus denitrificans PD1222, RegPrecise 3

Biological process: Asparagine degradation; Aspartate utilization
Regulator family: GntR/Others
Regulator locus tag: Pden_4243, Pden_4242
Regulog: AnsR - Rhodobacterales
Regulator type: Transcription factor
Size: 1 genes in 1 operons
Method: comparative genomics reconstruction; positions are relative to the first gene's start codon

Regulated operons:
Operon ansA
  Site: AGCTGTCAGACAGAT at -64 (score 5.7)
  ansA (Pden_4244): L-asparaginase (EC 3.5.1.1)
